# Sulfisoxazole Drug Metabolism Action Pathway (SMP0142724, PW144392)

Organism: Homo sapiens
Category: Metabolite Pathway / Drug Action

## Compounds and other labels in the diagram
Sulfisoxazole